TAT (Homo sapiens): relations recorded in PathBank
Pathway Commons derived these pairs by rule from the database's reactions. Any PMIDs belong to those reactions, and may not test the pair.

TAT catalyses a step that follows the step catalysed by AADAT; ABAT [PMID 1973834, 6128088, 7721088, 7999802, 10407778, 15304357]; ASNS; BCAT1; CAD; EPRS1; FTCD; GFPT1; GGT1; GGT6; GMPS; GOT2 [PMID 754189, 1973834, 3346220, 6930651, 15189131, 15849464]; GPT [PMID 1931970, 6128088, 7999802, 9119391, 11863375, 16602095 and 2 more]; GPT2 [PMID 6128088, 7999802, 11863375]; IDH1 [PMID 1973834, 6128088, 7999802, 9866202, 10521434, 11083877 and 5 more]; NADSYN1; OPLAH; PFAS; PPAT; PSAT1 [PMID 6128088, 7999802, 12633500, 16602095, 16640556, 21153519].
TAT catalyses a step that precedes the step catalysed by AADAT; ABAT [PMID 1973834, 6128088, 7721088, 7999802, 10407778, 15304357]; ASNS; BBOX1; BCAT1; EARS2 [PMID 6128088, 7999802]; EGLN1; EGLN2; EGLN3; EPRS1 [PMID 6128088, 7999802, 8188258, 16602095, 16640556, 21153519]; FPGS [PMID 1409616, 1973834, 6128088, 7999802, 8662720, 10777604 and 3 more]; FTCD; GAD1 [PMID 6128088, 7999802, 10673368, 14691540, 16602095, 16640556 and 3 more]; GCLC [PMID 6128088, 7826375, 7999802, 9675072, 10515893, 10733484 and 5 more]; GCLM [PMID 6128088, 7826375, 7999802, 9675072, 10515893, 10733484 and 5 more]; GOT2 [PMID 754189, 1973834, 3346220, 6930651, 15189131, 15849464]; GPT [PMID 1931970, 6128088, 7999802, 9119391, 11863375, 16602095 and 2 more]; GPT2 [PMID 6128088, 7999802, 11863375]; P4HA3; PPAT; PSAT1 [PMID 6128088, 7999802, 12633500, 16602095, 16640556, 21153519]; SLC25A22 [PMID 1973834, 11897791, 14598172, 15592994, 16602095, 16640556 and 2 more]; TH.